MINDY1 (family with sequence similarity 63, member A)
Signalling relations curated in SPIKE. Organism: Homo sapiens.

Interacts with: LSM8 (Y2H) [PMID 17145710]